MNXR169644: linoleate 11-lipoxygenase

Reaction: (9Z,12Z)-octadecadienoate (MNXM1108069) + O2 (MNXM735438) = (13R)-hydroperoxy-(9Z,11E)-octadecadienoate (MNXM162442)
Mass and charge balanced.
Compounds:
- (9Z,12Z)-octadecadienoate (MNXM1108069; chebi:30245), C18H31O2, charge -1, SMILES CCCCC/C=C\C/C=C\CCCCCCCC(=O)[O-]
- O2 (MNXM735438; chebi:15379), O2, charge 0, SMILES O=O
- (13R)-hydroperoxy-(9Z,11E)-octadecadienoate (MNXM162442; chebi:133985), C18H31O4, charge -1, SMILES CCCCC[C@H](/C=C/C=C\CCCCCCCC(=O)[O-])OO
EC numbers: 1.13.11.45 (linoleate 11-lipoxygenase)

The same reaction in each source database:
- Rhea 51240: (9Z,12Z)-octadecadienoate + O2 = (13R)-hydroperoxy-(9Z,11E)-octadecadienoate
- SABIO-RK 14857: O2 + Linoleate = (9Z,11E)-(13R)-13-Hydroperoxyoctadeca-9,11-dienoate
